A mathematical model (Homo sapiens; Severe acute respiratory syndrome coronavirus 2)

Compartments: Wuhan (size 1) NCIT:C25160, NCIT:C16428

Species
- Susceptible: initial 1.10808e+07; NCIT:C171133
- Exposed: initial 193; NCIT:C171133
- Infected: initial 27; NCIT:C171133
- Recovered: initial 2; NCIT:C171133
- Total_Population: initial 1.1081e+07; fixed

Reactions
1. Susceptible_to_Exposed: Susceptible => Exposed
   modifiers: Infected (raises the rate), Total_Population (lowers the rate)
   rate = Wuhan * Rate_Law_for_reaction(r_1, beta_1, Infected, Susceptible, r_2, beta_2, Exposed, Total_Population)
   NCIT:C171133
2. Exposed_to_Infected: Exposed => Infected
   rate = Wuhan * alpha * Exposed
   NCIT:C171133, NCIT:C128320
3. Infected_to_Recovered: Infected => Recovered
   rate = Wuhan * gamma * Infected
   NCIT:C171133, NCIT:C25746

Functions
- Rate_Law_for_reaction(r1, beta1, I, S, r2, beta2, E, N) = (r1 * beta1 * I * S + r2 * beta2 * E * S) / N

Parameters
r_1 = 6; r_2 = 18; beta_1 = 0.04; beta_2 = 0.02; alpha = 0.14; gamma = 0.048

Initial assignments
- Susceptible = Total_Population - Exposed - Infected - Recovered

This is Hou2020 - SEIR model of COVID-19 transmission in Wuhan (BioModels BIOMD0000000970).

Organism: Homo sapiens; Severe acute respiratory syndrome coronavirus 2
Publication: PMID 32243599
Annotated as: DOID:0080600

A novel coronavirus pneumonia, first identified in Wuhan City and referred to as COVID-19 by the World Health Organization, has been quickly spreading to other cities and countries. To control the epidemic, the Chinese government mandated a quarantine of the Wuhan city on January 23, 2020. To explore the effectiveness of the quarantine of the Wuhan city against this epidemic, transmission dynamics of COVID-19 have been estimated. A well-mixed "susceptible exposed infectious recovered" (SEIR) compartmental model was employed to describe the dynamics of the COVID-19 epidemic based on epidemiological characteristics of individuals, clinical progression of COVID-19, and quarantine intervention measures of the authority. Considering infected individuals as contagious during the latency period, the well-mixed SEIR model fitting results based on the assumed contact rate of latent individuals are within 6-18, which represented the possible impact of quarantine and isolation interventions on disease infections, whereas other parameter were suppose as unchanged under the current intervention. The present study shows that, by reducing the contact rate of latent individuals, interventions such as quarantine and isolation can effectively reduce the potential peak number of COVID-19 infections and delay the time of peak infection.